MNXR97000: L-cysteine/L-glutamine reversible exchanger

Reaction: L-glutamine (MNXM37) [side 1] + L-cysteine (MNXM738068) [side 2] = L-glutamine (MNXM37) [side 2] + L-cysteine (MNXM738068) [side 1]
Mass and charge balanced. Transport between compartments.

The same reaction in each source database:
- BiGG CYSGLUexR (L-cysteine/L-glutamine reversible exchanger): L-Cysteine [cytosol] + L-Glutamine [extracellular] = L-Glutamine [cytosol] + L-Cysteine [extracellular]
- VMH CYSGLUexR: L-cysteine [extracellular] + L-glutamine [cytosol] => L-cysteine [cytosol] + L-glutamine [extracellular]
